Hayer2005_AMPAR_CaMKII_strong_coupling (BioModels MODEL9087255381) (part 3 of 7)

Publication: PMID 16110334

92. PKA_minus_active_slash_PKA_sbo_25_sbc__1: AMPAR_slash_A831_star__B845_star_ [geometry] + PKA_minus_active [geometry] <=> PKA_minus_active_slash_PKA_sbo_25_sbc__slash_PKA_sbo_25_sbc__cplx [geometry]
   rate = k1 * AMPAR_slash_A831_star__B845_star_ * PKA_minus_active - k2 * PKA_minus_active_slash_PKA_sbo_25_sbc__slash_PKA_sbo_25_sbc__cplx
   with k1 = 3.5999e-16 litre^2 10^-6 mole^-1 second^-1, k2 = 2.16e-15 litre second^-1
93. PKA_minus_active_slash_PKA_sbo_25_sbc__2: PKA_minus_active_slash_PKA_sbo_25_sbc__slash_PKA_sbo_25_sbc__cplx [geometry] => AMPAR_slash_A831_star_845_star__B845_star_ [geometry] + PKA_minus_active [geometry]
   rate = k3 * PKA_minus_active_slash_PKA_sbo_25_sbc__slash_PKA_sbo_25_sbc__cplx
   with k3 = 5.4e-16 litre second^-1
94. PKA_minus_active_slash_PKA_sbo_26_sbc__1: AMPAR_slash_A_B831_star_845_star_ [geometry] + PKA_minus_active [geometry] <=> PKA_minus_active_slash_PKA_sbo_26_sbc__slash_PKA_sbo_26_sbc__cplx [geometry]
   rate = k1 * AMPAR_slash_A_B831_star_845_star_ * PKA_minus_active - k2 * PKA_minus_active_slash_PKA_sbo_26_sbc__slash_PKA_sbo_26_sbc__cplx
   with k1 = 3.5999e-16 litre^2 10^-6 mole^-1 second^-1, k2 = 2.16e-15 litre second^-1
95. PKA_minus_active_slash_PKA_sbo_26_sbc__2: PKA_minus_active_slash_PKA_sbo_26_sbc__slash_PKA_sbo_26_sbc__cplx [geometry] => AMPAR_slash_A845_star__B831_star_845_star_ [geometry] + PKA_minus_active [geometry]
   rate = k3 * PKA_minus_active_slash_PKA_sbo_26_sbc__slash_PKA_sbo_26_sbc__cplx
   with k3 = 5.4e-16 litre second^-1
96. PKA_minus_active_slash_PKA_sbo_27_sbc__1: AMPAR_slash_A831_star__B831_star_845_star_ [geometry] + PKA_minus_active [geometry] <=> PKA_minus_active_slash_PKA_sbo_27_sbc__slash_PKA_sbo_27_sbc__cplx [geometry]
   rate = k1 * AMPAR_slash_A831_star__B831_star_845_star_ * PKA_minus_active - k2 * PKA_minus_active_slash_PKA_sbo_27_sbc__slash_PKA_sbo_27_sbc__cplx
   with k1 = 3.5999e-16 litre^2 10^-6 mole^-1 second^-1, k2 = 2.16e-15 litre second^-1
97. PKA_minus_active_slash_PKA_sbo_27_sbc__2: PKA_minus_active_slash_PKA_sbo_27_sbc__slash_PKA_sbo_27_sbc__cplx [geometry] => AMPAR_slash_A835_star_845_star__B835_star_845_star_ [geometry] + PKA_minus_active [geometry]
   rate = k3 * PKA_minus_active_slash_PKA_sbo_27_sbc__slash_PKA_sbo_27_sbc__cplx
   with k3 = 5.4e-16 litre second^-1
98. PKA_minus_active_slash_PKA_sbo_28_sbc__1: AMPAR_slash_A845_star__B [geometry] + PKA_minus_active [geometry] <=> PKA_minus_active_slash_PKA_sbo_28_sbc__slash_PKA_sbo_28_sbc__cplx [geometry]
   rate = k1 * AMPAR_slash_A845_star__B * PKA_minus_active - k2 * PKA_minus_active_slash_PKA_sbo_28_sbc__slash_PKA_sbo_28_sbc__cplx
   with k1 = 3.5999e-16 litre^2 10^-6 mole^-1 second^-1, k2 = 2.16e-15 litre second^-1
99. PKA_minus_active_slash_PKA_sbo_28_sbc__2: PKA_minus_active_slash_PKA_sbo_28_sbc__slash_PKA_sbo_28_sbc__cplx [geometry] => AMPAR_slash_A845_star__B845_star_ [geometry] + PKA_minus_active [geometry]
   rate = k3 * PKA_minus_active_slash_PKA_sbo_28_sbc__slash_PKA_sbo_28_sbc__cplx
   with k3 = 5.4e-16 litre second^-1
100. PKA_minus_active_slash_PKA_sbo_29_sbc__1: AMPAR_slash_A831_star_845_star__B [geometry] + PKA_minus_active [geometry] <=> PKA_minus_active_slash_PKA_sbo_29_sbc__slash_PKA_sbo_29_sbc__cplx [geometry]
   rate = k1 * AMPAR_slash_A831_star_845_star__B * PKA_minus_active - k2 * PKA_minus_active_slash_PKA_sbo_29_sbc__slash_PKA_sbo_29_sbc__cplx
   with k1 = 3.5999e-16 litre^2 10^-6 mole^-1 second^-1, k2 = 2.16e-15 litre second^-1
101. PKA_minus_active_slash_PKA_sbo_29_sbc__2: PKA_minus_active_slash_PKA_sbo_29_sbc__slash_PKA_sbo_29_sbc__cplx [geometry] => AMPAR_slash_A831_star_845_star__B845_star_ [geometry] + PKA_minus_active [geometry]
   rate = k3 * PKA_minus_active_slash_PKA_sbo_29_sbc__slash_PKA_sbo_29_sbc__cplx
   with k3 = 5.4e-16 litre second^-1
102. PKA_minus_active_slash_PKA_sbo_30_sbc__1: AMPAR_slash_A845_star__B831_star_ [geometry] + PKA_minus_active [geometry] <=> PKA_minus_active_slash_PKA_sbo_30_sbc__slash_PKA_sbo_30_sbc__cplx [geometry]
   rate = k1 * AMPAR_slash_A845_star__B831_star_ * PKA_minus_active - k2 * PKA_minus_active_slash_PKA_sbo_30_sbc__slash_PKA_sbo_30_sbc__cplx
   with k1 = 3.5999e-16 litre^2 10^-6 mole^-1 second^-1, k2 = 2.16e-15 litre second^-1
103. PKA_minus_active_slash_PKA_sbo_30_sbc__2: PKA_minus_active_slash_PKA_sbo_30_sbc__slash_PKA_sbo_30_sbc__cplx [geometry] => AMPAR_slash_A845_star__B831_star_845_star_ [geometry] + PKA_minus_active [geometry]
   rate = k3 * PKA_minus_active_slash_PKA_sbo_30_sbc__slash_PKA_sbo_30_sbc__cplx
   with k3 = 5.4e-16 litre second^-1
104. PKA_minus_active_slash_PKA_sbo_31_sbc__1: AMPAR_slash_A831_star_845_star__B831_star_ [geometry] + PKA_minus_active [geometry] <=> PKA_minus_active_slash_PKA_sbo_31_sbc__slash_PKA_sbo_31_sbc__cplx [geometry]
   rate = k1 * AMPAR_slash_A831_star_845_star__B831_star_ * PKA_minus_active - k2 * PKA_minus_active_slash_PKA_sbo_31_sbc__slash_PKA_sbo_31_sbc__cplx
   with k1 = 3.5999e-16 litre^2 10^-6 mole^-1 second^-1, k2 = 2.16e-15 litre second^-1
105. PKA_minus_active_slash_PKA_sbo_31_sbc__2: PKA_minus_active_slash_PKA_sbo_31_sbc__slash_PKA_sbo_31_sbc__cplx [geometry] => AMPAR_slash_A835_star_845_star__B835_star_845_star_ [geometry] + PKA_minus_active [geometry]
   rate = k3 * PKA_minus_active_slash_PKA_sbo_31_sbc__slash_PKA_sbo_31_sbc__cplx
   with k3 = 5.4e-16 litre second^-1
106. PKA_minus_active_slash_PKA_1: AMPAR_memb_slash_A_B845_star_ [geometry_sbo_1_sbc_] + PKA_minus_active [geometry] <=> PKA_minus_active_slash_PKA_slash_PKA_cplx [geometry]
   rate = k1 * AMPAR_memb_slash_A_B845_star_ * PKA_minus_active - k2 * PKA_minus_active_slash_PKA_slash_PKA_cplx
   with k1 = 3.99989e-17 litre^2 10^-6 mole^-1 second^-1, k2 = 2.16e-15 litre second^-1
107. PKA_minus_active_slash_PKA_2: PKA_minus_active_slash_PKA_slash_PKA_cplx [geometry] => AMPAR_memb_slash_A845_star__B845_star_ [geometry_sbo_1_sbc_] + PKA_minus_active [geometry]
   rate = k3 * PKA_minus_active_slash_PKA_slash_PKA_cplx
   with k3 = 5.4e-16 litre second^-1
108. PKA_minus_active_slash_PKA_sbo_1_sbc__1: AMPAR_memb_slash_A845_star__B [geometry_sbo_1_sbc_] + PKA_minus_active [geometry] <=> PKA_minus_active_slash_PKA_sbo_1_sbc__slash_PKA_sbo_1_sbc__cplx [geometry]
   rate = k1 * AMPAR_memb_slash_A845_star__B * PKA_minus_active - k2 * PKA_minus_active_slash_PKA_sbo_1_sbc__slash_PKA_sbo_1_sbc__cplx
   with k1 = 3.99989e-17 litre^2 10^-6 mole^-1 second^-1, k2 = 2.16e-15 litre second^-1
109. PKA_minus_active_slash_PKA_sbo_1_sbc__2: PKA_minus_active_slash_PKA_sbo_1_sbc__slash_PKA_sbo_1_sbc__cplx [geometry] => AMPAR_memb_slash_A845_star__B845_star_ [geometry_sbo_1_sbc_] + PKA_minus_active [geometry]
   rate = k3 * PKA_minus_active_slash_PKA_sbo_1_sbc__slash_PKA_sbo_1_sbc__cplx
   with k3 = 5.4e-16 litre second^-1
110. PKA_minus_active_slash_PKA_sbo_2_sbc__1: AMPAR_memb_slash_A_B [geometry_sbo_1_sbc_] + PKA_minus_active [geometry] <=> PKA_minus_active_slash_PKA_sbo_2_sbc__slash_PKA_sbo_2_sbc__cplx [geometry]
   rate = k1 * AMPAR_memb_slash_A_B * PKA_minus_active - k2 * PKA_minus_active_slash_PKA_sbo_2_sbc__slash_PKA_sbo_2_sbc__cplx
   with k1 = 3.99989e-17 litre^2 10^-6 mole^-1 second^-1, k2 = 2.16e-15 litre second^-1
111. PKA_minus_active_slash_PKA_sbo_2_sbc__2: PKA_minus_active_slash_PKA_sbo_2_sbc__slash_PKA_sbo_2_sbc__cplx [geometry] => AMPAR_memb_slash_A845_star__B [geometry_sbo_1_sbc_] + PKA_minus_active [geometry]
   rate = k3 * PKA_minus_active_slash_PKA_sbo_2_sbc__slash_PKA_sbo_2_sbc__cplx
   with k3 = 5.4e-16 litre second^-1
112. PKA_minus_active_slash_PKA_sbo_3_sbc__1: AMPAR_memb_slash_A_B [geometry_sbo_1_sbc_] + PKA_minus_active [geometry] <=> PKA_minus_active_slash_PKA_sbo_3_sbc__slash_PKA_sbo_3_sbc__cplx [geometry]
   rate = k1 * AMPAR_memb_slash_A_B * PKA_minus_active - k2 * PKA_minus_active_slash_PKA_sbo_3_sbc__slash_PKA_sbo_3_sbc__cplx
   with k1 = 3.99989e-17 litre^2 10^-6 mole^-1 second^-1, k2 = 2.16e-15 litre second^-1
113. PKA_minus_active_slash_PKA_sbo_3_sbc__2: PKA_minus_active_slash_PKA_sbo_3_sbc__slash_PKA_sbo_3_sbc__cplx [geometry] => AMPAR_memb_slash_A_B845_star_ [geometry_sbo_1_sbc_] + PKA_minus_active [geometry]
   rate = k3 * PKA_minus_active_slash_PKA_sbo_3_sbc__slash_PKA_sbo_3_sbc__cplx
   with k3 = 5.4e-16 litre second^-1
114. PKA_minus_active_slash_PKA_sbo_4_sbc__1: AMPAR_memb_slash_A831_star__B845_star_ [geometry_sbo_1_sbc_] + PKA_minus_active [geometry] <=> PKA_minus_active_slash_PKA_sbo_4_sbc__slash_PKA_sbo_4_sbc__cplx [geometry]
   rate = k1 * AMPAR_memb_slash_A831_star__B845_star_ * PKA_minus_active - k2 * PKA_minus_active_slash_PKA_sbo_4_sbc__slash_PKA_sbo_4_sbc__cplx
   with k1 = 3.99989e-17 litre^2 10^-6 mole^-1 second^-1, k2 = 2.16e-15 litre second^-1
115. PKA_minus_active_slash_PKA_sbo_4_sbc__2: PKA_minus_active_slash_PKA_sbo_4_sbc__slash_PKA_sbo_4_sbc__cplx [geometry] => AMPAR_memb_slash_A831_star_845_star__B845_star_ [geometry_sbo_1_sbc_] + PKA_minus_active [geometry]
   rate = k3 * PKA_minus_active_slash_PKA_sbo_4_sbc__slash_PKA_sbo_4_sbc__cplx
   with k3 = 5.4e-16 litre second^-1
116. PKA_minus_active_slash_PKA_sbo_5_sbc__1: AMPAR_memb_slash_A831_star_845_star__B [geometry_sbo_1_sbc_] + PKA_minus_active [geometry] <=> PKA_minus_active_slash_PKA_sbo_5_sbc__slash_PKA_sbo_5_sbc__cplx [geometry]
   rate = k1 * AMPAR_memb_slash_A831_star_845_star__B * PKA_minus_active - k2 * PKA_minus_active_slash_PKA_sbo_5_sbc__slash_PKA_sbo_5_sbc__cplx
   with k1 = 3.99989e-17 litre^2 10^-6 mole^-1 second^-1, k2 = 2.16e-15 litre second^-1
117. PKA_minus_active_slash_PKA_sbo_5_sbc__2: PKA_minus_active_slash_PKA_sbo_5_sbc__slash_PKA_sbo_5_sbc__cplx [geometry] => AMPAR_memb_slash_A831_star_845_star__B845_star_ [geometry_sbo_1_sbc_] + PKA_minus_active [geometry]
   rate = k3 * PKA_minus_active_slash_PKA_sbo_5_sbc__slash_PKA_sbo_5_sbc__cplx
   with k3 = 5.4e-16 litre second^-1
118. PKA_minus_active_slash_PKA_sbo_6_sbc__1: AMPAR_memb_slash_A831_star__B [geometry_sbo_1_sbc_] + PKA_minus_active [geometry] <=> PKA_minus_active_slash_PKA_sbo_6_sbc__slash_PKA_sbo_6_sbc__cplx [geometry]
   rate = k1 * AMPAR_memb_slash_A831_star__B * PKA_minus_active - k2 * PKA_minus_active_slash_PKA_sbo_6_sbc__slash_PKA_sbo_6_sbc__cplx
   with k1 = 3.99989e-17 litre^2 10^-6 mole^-1 second^-1, k2 = 2.16e-15 litre second^-1
119. PKA_minus_active_slash_PKA_sbo_6_sbc__2: PKA_minus_active_slash_PKA_sbo_6_sbc__slash_PKA_sbo_6_sbc__cplx [geometry] => AMPAR_memb_slash_A831_star__B845_star_ [geometry_sbo_1_sbc_] + PKA_minus_active [geometry]
   rate = k3 * PKA_minus_active_slash_PKA_sbo_6_sbc__slash_PKA_sbo_6_sbc__cplx
   with k3 = 5.4e-16 litre second^-1
120. PKA_minus_active_slash_PKA_sbo_7_sbc__1: AMPAR_memb_slash_A831_star__B [geometry_sbo_1_sbc_] + PKA_minus_active [geometry] <=> PKA_minus_active_slash_PKA_sbo_7_sbc__slash_PKA_sbo_7_sbc__cplx [geometry]
   rate = k1 * AMPAR_memb_slash_A831_star__B * PKA_minus_active - k2 * PKA_minus_active_slash_PKA_sbo_7_sbc__slash_PKA_sbo_7_sbc__cplx
   with k1 = 3.99989e-17 litre^2 10^-6 mole^-1 second^-1, k2 = 2.16e-15 litre second^-1
121. PKA_minus_active_slash_PKA_sbo_7_sbc__2: PKA_minus_active_slash_PKA_sbo_7_sbc__slash_PKA_sbo_7_sbc__cplx [geometry] => AMPAR_memb_slash_A831_star_845_star__B [geometry_sbo_1_sbc_] + PKA_minus_active [geometry]
   rate = k3 * PKA_minus_active_slash_PKA_sbo_7_sbc__slash_PKA_sbo_7_sbc__cplx
   with k3 = 5.4e-16 litre second^-1
122. PKA_minus_active_slash_PKA_sbo_8_sbc__1: AMPAR_memb_slash_A_B831_star_845_star_ [geometry_sbo_1_sbc_] + PKA_minus_active [geometry] <=> PKA_minus_active_slash_PKA_sbo_8_sbc__slash_PKA_sbo_8_sbc__cplx [geometry]
   rate = k1 * AMPAR_memb_slash_A_B831_star_845_star_ * PKA_minus_active - k2 * PKA_minus_active_slash_PKA_sbo_8_sbc__slash_PKA_sbo_8_sbc__cplx
   with k1 = 3.99989e-17 litre^2 10^-6 mole^-1 second^-1, k2 = 2.16e-15 litre second^-1
123. PKA_minus_active_slash_PKA_sbo_8_sbc__2: PKA_minus_active_slash_PKA_sbo_8_sbc__slash_PKA_sbo_8_sbc__cplx [geometry] => AMPAR_memb_slash_A845_star__B831_star_845_star_ [geometry_sbo_1_sbc_] + PKA_minus_active [geometry]
   rate = k3 * PKA_minus_active_slash_PKA_sbo_8_sbc__slash_PKA_sbo_8_sbc__cplx
   with k3 = 5.4e-16 litre second^-1
124. PKA_minus_active_slash_PKA_sbo_9_sbc__1: AMPAR_memb_slash_A845_star__B831_star_ [geometry_sbo_1_sbc_] + PKA_minus_active [geometry] <=> PKA_minus_active_slash_PKA_sbo_9_sbc__slash_PKA_sbo_9_sbc__cplx [geometry]
   rate = k1 * AMPAR_memb_slash_A845_star__B831_star_ * PKA_minus_active - k2 * PKA_minus_active_slash_PKA_sbo_9_sbc__slash_PKA_sbo_9_sbc__cplx
   with k1 = 3.99989e-17 litre^2 10^-6 mole^-1 second^-1, k2 = 2.16e-15 litre second^-1
125. PKA_minus_active_slash_PKA_sbo_9_sbc__2: PKA_minus_active_slash_PKA_sbo_9_sbc__slash_PKA_sbo_9_sbc__cplx [geometry] => AMPAR_memb_slash_A845_star__B831_star_845_star_ [geometry_sbo_1_sbc_] + PKA_minus_active [geometry]
   rate = k3 * PKA_minus_active_slash_PKA_sbo_9_sbc__slash_PKA_sbo_9_sbc__cplx
   with k3 = 5.4e-16 litre second^-1
126. PKA_minus_active_slash_PKA_sbo_10_sbc__1: AMPAR_memb_slash_A_B831_star_ [geometry_sbo_1_sbc_] + PKA_minus_active [geometry] <=> PKA_minus_active_slash_PKA_sbo_10_sbc__slash_PKA_sbo_10_sbc__cplx [geometry]
   rate = k1 * AMPAR_memb_slash_A_B831_star_ * PKA_minus_active - k2 * PKA_minus_active_slash_PKA_sbo_10_sbc__slash_PKA_sbo_10_sbc__cplx
   with k1 = 3.99989e-17 litre^2 10^-6 mole^-1 second^-1, k2 = 2.16e-15 litre second^-1
127. PKA_minus_active_slash_PKA_sbo_10_sbc__2: PKA_minus_active_slash_PKA_sbo_10_sbc__slash_PKA_sbo_10_sbc__cplx [geometry] => AMPAR_memb_slash_A_B831_star_845_star_ [geometry_sbo_1_sbc_] + PKA_minus_active [geometry]
   rate = k3 * PKA_minus_active_slash_PKA_sbo_10_sbc__slash_PKA_sbo_10_sbc__cplx
   with k3 = 5.4e-16 litre second^-1
128. PKA_minus_active_slash_PKA_sbo_11_sbc__1: AMPAR_memb_slash_A_B831_star_ [geometry_sbo_1_sbc_] + PKA_minus_active [geometry] <=> PKA_minus_active_slash_PKA_sbo_11_sbc__slash_PKA_sbo_11_sbc__cplx [geometry]
   rate = k1 * AMPAR_memb_slash_A_B831_star_ * PKA_minus_active - k2 * PKA_minus_active_slash_PKA_sbo_11_sbc__slash_PKA_sbo_11_sbc__cplx
   with k1 = 3.99989e-17 litre^2 10^-6 mole^-1 second^-1, k2 = 2.16e-15 litre second^-1
129. PKA_minus_active_slash_PKA_sbo_11_sbc__2: PKA_minus_active_slash_PKA_sbo_11_sbc__slash_PKA_sbo_11_sbc__cplx [geometry] => AMPAR_memb_slash_A845_star__B831_star_ [geometry_sbo_1_sbc_] + PKA_minus_active [geometry]
   rate = k3 * PKA_minus_active_slash_PKA_sbo_11_sbc__slash_PKA_sbo_11_sbc__cplx
   with k3 = 5.4e-16 litre second^-1
130. PKA_minus_active_slash_PKA_sbo_12_sbc__1: AMPAR_memb_slash_A831_star__B831_star_845_star_ [geometry_sbo_1_sbc_] + PKA_minus_active [geometry] <=> PKA_minus_active_slash_PKA_sbo_12_sbc__slash_PKA_sbo_12_sbc__cplx [geometry]
   rate = k1 * AMPAR_memb_slash_A831_star__B831_star_845_star_ * PKA_minus_active - k2 * PKA_minus_active_slash_PKA_sbo_12_sbc__slash_PKA_sbo_12_sbc__cplx
   with k1 = 3.99989e-17 litre^2 10^-6 mole^-1 second^-1, k2 = 2.16e-15 litre second^-1
131. PKA_minus_active_slash_PKA_sbo_12_sbc__2: PKA_minus_active_slash_PKA_sbo_12_sbc__slash_PKA_sbo_12_sbc__cplx [geometry] => AMPAR_memb_slash_A835_star_845_star__B835_star_845_star_ [geometry_sbo_1_sbc_] + PKA_minus_active [geometry]
   rate = k3 * PKA_minus_active_slash_PKA_sbo_12_sbc__slash_PKA_sbo_12_sbc__cplx
   with k3 = 5.4e-16 litre second^-1
132. PKA_minus_active_slash_PKA_sbo_13_sbc__1: AMPAR_memb_slash_A831_star_845_star__B831_star_ [geometry_sbo_1_sbc_] + PKA_minus_active [geometry] <=> PKA_minus_active_slash_PKA_sbo_13_sbc__slash_PKA_sbo_13_sbc__cplx [geometry]
   rate = k1 * AMPAR_memb_slash_A831_star_845_star__B831_star_ * PKA_minus_active - k2 * PKA_minus_active_slash_PKA_sbo_13_sbc__slash_PKA_sbo_13_sbc__cplx
   with k1 = 3.99989e-17 litre^2 10^-6 mole^-1 second^-1, k2 = 2.16e-15 litre second^-1
133. PKA_minus_active_slash_PKA_sbo_13_sbc__2: PKA_minus_active_slash_PKA_sbo_13_sbc__slash_PKA_sbo_13_sbc__cplx [geometry] => AMPAR_memb_slash_A835_star_845_star__B835_star_845_star_ [geometry_sbo_1_sbc_] + PKA_minus_active [geometry]
   rate = k3 * PKA_minus_active_slash_PKA_sbo_13_sbc__slash_PKA_sbo_13_sbc__cplx
   with k3 = 5.4e-16 litre second^-1
134. PKA_minus_active_slash_PKA_sbo_14_sbc__1: AMPAR_memb_slash_A831_star__B831_star_ [geometry_sbo_1_sbc_] + PKA_minus_active [geometry] <=> PKA_minus_active_slash_PKA_sbo_14_sbc__slash_PKA_sbo_14_sbc__cplx [geometry]
   rate = k1 * AMPAR_memb_slash_A831_star__B831_star_ * PKA_minus_active - k2 * PKA_minus_active_slash_PKA_sbo_14_sbc__slash_PKA_sbo_14_sbc__cplx
   with k1 = 3.99989e-17 litre^2 10^-6 mole^-1 second^-1, k2 = 2.16e-15 litre second^-1
135. PKA_minus_active_slash_PKA_sbo_14_sbc__2: PKA_minus_active_slash_PKA_sbo_14_sbc__slash_PKA_sbo_14_sbc__cplx [geometry] => AMPAR_memb_slash_A831_star__B831_star_845_star_ [geometry_sbo_1_sbc_] + PKA_minus_active [geometry]
   rate = k3 * PKA_minus_active_slash_PKA_sbo_14_sbc__slash_PKA_sbo_14_sbc__cplx
   with k3 = 5.4e-16 litre second^-1
136. PKA_minus_active_slash_PKA_sbo_15_sbc__1: AMPAR_memb_slash_A831_star__B831_star_ [geometry_sbo_1_sbc_] + PKA_minus_active [geometry] <=> PKA_minus_active_slash_PKA_sbo_15_sbc__slash_PKA_sbo_15_sbc__cplx [geometry]
   rate = k1 * AMPAR_memb_slash_A831_star__B831_star_ * PKA_minus_active - k2 * PKA_minus_active_slash_PKA_sbo_15_sbc__slash_PKA_sbo_15_sbc__cplx
   with k1 = 3.99989e-17 litre^2 10^-6 mole^-1 second^-1, k2 = 2.16e-15 litre second^-1
137. PKA_minus_active_slash_PKA_sbo_15_sbc__2: PKA_minus_active_slash_PKA_sbo_15_sbc__slash_PKA_sbo_15_sbc__cplx [geometry] => AMPAR_memb_slash_A831_star_845_star__B831_star_ [geometry_sbo_1_sbc_] + PKA_minus_active [geometry]
   rate = k3 * PKA_minus_active_slash_PKA_sbo_15_sbc__slash_PKA_sbo_15_sbc__cplx
   with k3 = 5.4e-16 litre second^-1
138. CaMKII_slash_tot_CaM_CaMKII_slash_CaM_act_305_1: CaMKII_slash_CaMKII_minus_thr286 [geometry] + CaMKII_slash_tot_CaM_CaMKII [geometry] <=> CaMKII_slash_tot_CaM_CaMKII_slash_CaM_act_305_slash_CaM_act_305_cplx [geometry]
   rate = k1 * CaMKII_slash_CaMKII_minus_thr286 * CaMKII_slash_tot_CaM_CaMKII - k2 * CaMKII_slash_tot_CaM_CaMKII_slash_CaM_act_305_slash_CaM_act_305_cplx
   with k1 = 1.18944e-17 litre^2 10^-6 mole^-1 second^-1, k2 = 2.16e-15 litre second^-1
   Rates from autocamtide phosphorylation, from Hanson and Schulman JBC 267:24 17216-17224 1992. Jan 1 1998: Speed up 12x to match fig 5.
139. CaMKII_slash_tot_CaM_CaMKII_slash_CaM_act_305_2: CaMKII_slash_tot_CaM_CaMKII_slash_CaM_act_305_slash_CaM_act_305_cplx [geometry] => CaMKII_slash_CaMKII_star__star__star_ [geometry] + CaMKII_slash_tot_CaM_CaMKII [geometry]
   rate = k3 * CaMKII_slash_tot_CaM_CaMKII_slash_CaM_act_305_slash_CaM_act_305_cplx
   with k3 = 5.4e-16 litre second^-1
140. CaMKII_slash_tot_CaM_CaMKII_slash_CaM_act_286_1: CaMKII_slash_CaMKII_minus_CaM [geometry] + CaMKII_slash_tot_CaM_CaMKII [geometry] <=> CaMKII_slash_tot_CaM_CaMKII_slash_CaM_act_286_slash_CaM_act_286_cplx [geometry]
   rate = k1 * CaMKII_slash_CaMKII_minus_CaM * CaMKII_slash_tot_CaM_CaMKII - k2 * CaMKII_slash_tot_CaM_CaMKII_slash_CaM_act_286_slash_CaM_act_286_cplx
   with k1 = 9.91197e-19 litre^2 10^-6 mole^-1 second^-1, k2 = 1.8e-16 litre second^-1
141. CaMKII_slash_tot_CaM_CaMKII_slash_CaM_act_286_2: CaMKII_slash_tot_CaM_CaMKII_slash_CaM_act_286_slash_CaM_act_286_cplx [geometry] => CaMKII_slash_CaMKII_minus_thr286_star__minus_CaM [geometry] + CaMKII_slash_tot_CaM_CaMKII [geometry]
   rate = k3 * CaMKII_slash_tot_CaM_CaMKII_slash_CaM_act_286_slash_CaM_act_286_cplx
   with k3 = 4.5e-17 litre second^-1
142. CaMKII_slash_tot_autonomous_CaMKII_slash_auton_305_1: CaMKII_slash_CaMKII_minus_thr286 [geometry] + CaMKII_slash_tot_autonomous_CaMKII [geometry] <=> CaMKII_slash_tot_autonomous_CaMKII_slash_auton_305_slash_auton_305_cplx [geometry]
   rate = k1 * CaMKII_slash_CaMKII_minus_thr286 * CaMKII_slash_tot_autonomous_CaMKII - k2 * CaMKII_slash_tot_autonomous_CaMKII_slash_auton_305_slash_auton_305_cplx
   with k1 = 7.71428e-18 litre^2 10^-6 mole^-1 second^-1, k2 = 2.16e-15 litre second^-1
   See Hanson and Schulman again, for afterburst rates of phosph.
143. CaMKII_slash_tot_autonomous_CaMKII_slash_auton_305_2: CaMKII_slash_tot_autonomous_CaMKII_slash_auton_305_slash_auton_305_cplx [geometry] => CaMKII_slash_CaMKII_star__star__star_ [geometry] + CaMKII_slash_tot_autonomous_CaMKII [geometry]
   rate = k3 * CaMKII_slash_tot_autonomous_CaMKII_slash_auton_305_slash_auton_305_cplx
   with k3 = 5.4e-16 litre second^-1
144. CaMKII_slash_tot_autonomous_CaMKII_slash_auton_286_1: CaMKII_slash_CaMKII_minus_CaM [geometry] + CaMKII_slash_tot_autonomous_CaMKII [geometry] <=> CaMKII_slash_tot_autonomous_CaMKII_slash_auton_286_slash_auton_286_cplx [geometry]
   rate = k1 * CaMKII_slash_CaMKII_minus_CaM * CaMKII_slash_tot_autonomous_CaMKII - k2 * CaMKII_slash_tot_autonomous_CaMKII_slash_auton_286_slash_auton_286_cplx
   with k1 = 6.42881e-19 litre^2 10^-6 mole^-1 second^-1, k2 = 1.8e-16 litre second^-1
145. CaMKII_slash_tot_autonomous_CaMKII_slash_auton_286_2: CaMKII_slash_tot_autonomous_CaMKII_slash_auton_286_slash_auton_286_cplx [geometry] => CaMKII_slash_CaMKII_minus_thr286_star__minus_CaM [geometry] + CaMKII_slash_tot_autonomous_CaMKII [geometry]
   rate = k3 * CaMKII_slash_tot_autonomous_CaMKII_slash_auton_286_slash_auton_286_cplx
   with k3 = 4.5e-17 litre second^-1
146. PP2A_slash_PP2A_minus_dephosph_minus_I1_1: PP1_slash_I1_star_ [geometry] + PP2A [geometry] <=> PP2A_slash_PP2A_minus_dephosph_minus_I1_slash_PP2A_minus_dephosph_minus_I1_cplx [geometry]
   rate = k1 * PP1_slash_I1_star_ * PP2A - k2 * PP2A_slash_PP2A_minus_dephosph_minus_I1_slash_PP2A_minus_dephosph_minus_I1_cplx
   with k1 = 5.81256e-17 litre^2 10^-6 mole^-1 second^-1, k2 = 7.50006e-16 litre second^-1
   PP2A does most of the dephosph of I1 at basal Ca levels. See the review by Cohen in Ann Rev Biochem 1989. For now, lets halve Km. k1 was 3.3e-6, now 6.6e-6
147. PP2A_slash_PP2A_minus_dephosph_minus_I1_2: PP2A_slash_PP2A_minus_dephosph_minus_I1_slash_PP2A_minus_dephosph_minus_I1_cplx [geometry] => PP1_slash_I1 [geometry] + PP2A [geometry]
   rate = k3 * PP2A_slash_PP2A_minus_dephosph_minus_I1_slash_PP2A_minus_dephosph_minus_I1_cplx
   with k3 = 1.8e-16 litre second^-1
148. PP2A_slash_PP2A_minus_dephosph_minus_PP1_minus_I_star__1: PP1_slash_PP1_minus_I1_star_ [geometry] + PP2A [geometry] <=> PP2A_slash_PP2A_minus_dephosph_minus_PP1_minus_I_star__slash_PP2A_minus_dephosph_minus_PP1_minus_I_star__cplx [geometry]
   rate = k1 * PP1_slash_PP1_minus_I1_star_ * PP2A - k2 * PP2A_slash_PP2A_minus_dephosph_minus_PP1_minus_I_star__slash_PP2A_minus_dephosph_minus_PP1_minus_I_star__cplx
   with k1 = 5.81256e-17 litre^2 10^-6 mole^-1 second^-1, k2 = 7.50006e-16 litre second^-1
   k1 changed from 3.3e-6 to 6.6e-6
149. PP2A_slash_PP2A_minus_dephosph_minus_PP1_minus_I_star__2: PP2A_slash_PP2A_minus_dephosph_minus_PP1_minus_I_star__slash_PP2A_minus_dephosph_minus_PP1_minus_I_star__cplx [geometry] => PP1_slash_PP1_minus_I1 [geometry] + PP2A [geometry]
   rate = k3 * PP2A_slash_PP2A_minus_dephosph_minus_PP1_minus_I_star__slash_PP2A_minus_dephosph_minus_PP1_minus_I_star__cplx
   with k3 = 1.8e-16 litre second^-1
150. PP2A_slash_PP2A_minus_dephosph_minus_I1_PSD_1: PP1_PSD_slash_I1_star_ [geometry_sbo_1_sbc_] + PP2A [geometry] <=> PP2A_slash_PP2A_minus_dephosph_minus_I1_PSD_slash_PP2A_minus_dephosph_minus_I1_PSD_cplx [geometry]
   rate = k1 * PP1_PSD_slash_I1_star_ * PP2A - k2 * PP2A_slash_PP2A_minus_dephosph_minus_I1_PSD_slash_PP2A_minus_dephosph_minus_I1_PSD_cplx
   with k1 = 6.4584e-18 litre^2 10^-6 mole^-1 second^-1, k2 = 7.50006e-16 litre second^-1
   PP2A does most of the dephosph of I1 at basal Ca levels. See the review by Cohen in Ann Rev Biochem 1989. For now, lets halve Km. k1 was 3.3e-6, now 6.6e-6
151. PP2A_slash_PP2A_minus_dephosph_minus_I1_PSD_2: PP2A_slash_PP2A_minus_dephosph_minus_I1_PSD_slash_PP2A_minus_dephosph_minus_I1_PSD_cplx [geometry] => PP1_PSD_slash_I1 [geometry_sbo_1_sbc_] + PP2A [geometry]
   rate = k3 * PP2A_slash_PP2A_minus_dephosph_minus_I1_PSD_slash_PP2A_minus_dephosph_minus_I1_PSD_cplx
   with k3 = 1.8e-16 litre second^-1
152. PP2A_slash_PP2A_minus_dephosph_minus_PP1_minus_I_star__PSD_1: PP1_PSD_slash_PP1_minus_I1_star_ [geometry_sbo_1_sbc_] + PP2A [geometry] <=> PP2A_slash_PP2A_minus_dephosph_minus_PP1_minus_I_star__PSD_slash_PP2A_minus_dephosph_minus_PP1_minus_I_star__PSD_cplx [geometry]
   rate = k1 * PP1_PSD_slash_PP1_minus_I1_star_ * PP2A - k2 * PP2A_slash_PP2A_minus_dephosph_minus_PP1_minus_I_star__PSD_slash_PP2A_minus_dephosph_minus_PP1_minus_I_star__PSD_cplx
   with k1 = 6.4584e-18 litre^2 10^-6 mole^-1 second^-1, k2 = 7.50006e-16 litre second^-1
   k1 changed from 3.3e-6 to 6.6e-6
153. PP2A_slash_PP2A_minus_dephosph_minus_PP1_minus_I_star__PSD_2: PP2A_slash_PP2A_minus_dephosph_minus_PP1_minus_I_star__PSD_slash_PP2A_minus_dephosph_minus_PP1_minus_I_star__PSD_cplx [geometry] => PP1_PSD_slash_PP1_minus_I1 [geometry_sbo_1_sbc_] + PP2A [geometry]
   rate = k3 * PP2A_slash_PP2A_minus_dephosph_minus_PP1_minus_I_star__PSD_slash_PP2A_minus_dephosph_minus_PP1_minus_I_star__PSD_cplx
   with k3 = 1.8e-16 litre second^-1
154. CaNAB_minus_Ca4_slash_dephosph_inhib1_noCaM_1: PP1_slash_I1_star_ [geometry] + CaNAB_minus_Ca4 [geometry] <=> CaNAB_minus_Ca4_slash_dephosph_inhib1_noCaM_slash_dephosph_inhib1_noCaM_cplx [geometry]
   rate = k1 * PP1_slash_I1_star_ * CaNAB_minus_Ca4 - k2 * CaNAB_minus_Ca4_slash_dephosph_inhib1_noCaM_slash_dephosph_inhib1_noCaM_cplx
   with k1 = 3.07798e-18 litre^2 10^-6 mole^-1 second^-1, k2 = 1.224e-17 litre second^-1
   The rates here are so slow I do not know if we should even bother with this enz reacn. These numbers are from Liu and Storm. Other refs suggest that the Km stays the same but the Vmax goes to 10% of the CaM stim levels. Prev: k1=2.2e-9, k2 = 0.0052, k3 = 0.0013 New : k1=5.7e-8, k2=.136, k3=.034
155. CaNAB_minus_Ca4_slash_dephosph_inhib1_noCaM_2: CaNAB_minus_Ca4_slash_dephosph_inhib1_noCaM_slash_dephosph_inhib1_noCaM_cplx [geometry] => PP1_slash_I1 [geometry] + CaNAB_minus_Ca4 [geometry]
   rate = k3 * CaNAB_minus_Ca4_slash_dephosph_inhib1_noCaM_slash_dephosph_inhib1_noCaM_cplx
   with k3 = 3.06e-18 litre second^-1
156. CaNAB_minus_Ca4_slash_dephosph_inhib1_noCaM_PSD_1: PP1_PSD_slash_I1_star_ [geometry_sbo_1_sbc_] + CaNAB_minus_Ca4 [geometry] <=> CaNAB_minus_Ca4_slash_dephosph_inhib1_noCaM_PSD_slash_dephosph_inhib1_noCaM_PSD_cplx [geometry]
   rate = k1 * PP1_PSD_slash_I1_star_ * CaNAB_minus_Ca4 - k2 * CaNAB_minus_Ca4_slash_dephosph_inhib1_noCaM_PSD_slash_dephosph_inhib1_noCaM_PSD_cplx
   with k1 = 3.42004e-19 litre^2 10^-6 mole^-1 second^-1, k2 = 1.224e-17 litre second^-1
   The rates here are so slow I do not know if we should even bother with this enz reacn. These numbers are from Liu and Storm. Other refs suggest that the Km stays the same but the Vmax goes to 10% of the CaM stim levels. Prev: k1=2.2e-9, k2 = 0.0052, k3 = 0.0013 New : k1=5.7e-8, k2=.136, k3=.034
157. CaNAB_minus_Ca4_slash_dephosph_inhib1_noCaM_PSD_2: CaNAB_minus_Ca4_slash_dephosph_inhib1_noCaM_PSD_slash_dephosph_inhib1_noCaM_PSD_cplx [geometry] => PP1_PSD_slash_I1 [geometry_sbo_1_sbc_] + CaNAB_minus_Ca4 [geometry]
   rate = k3 * CaNAB_minus_Ca4_slash_dephosph_inhib1_noCaM_PSD_slash_dephosph_inhib1_noCaM_PSD_cplx
   with k3 = 3.06e-18 litre second^-1
158. AC_slash_AC1_minus_CaM_slash_kenz: AC_slash_ATP [geometry] => cAMP [geometry]
   modifier: AC_slash_AC1_minus_CaM [geometry] (raises the rate)
   rate = kcat * AC_slash_AC1_minus_CaM * AC_slash_ATP / (Km + AC_slash_ATP)
   with kcat = 4.05e-16 litre second^-1, Km = 299.998 litre^-1 10^-6 mole
   17 Feb 2005 Halved Vmax as the amount of enzyme has been doubled to get an integer value in the spine. 18 Feb 2005. Updated Km from BRENDA: EC No 4.6.1.1 Rat Km: 0.95 mM Turnover 12/sec. Human Km: 0.3 mM 12 umol/min/mg for mammalia, turnover is 12/sec See PMID 8663304 by Dessauer and Gilman JBC 271 1996 Unfortunately turnover range is from 34 down to 0.1 in different studies, according to BRENDA.
159. AC_slash_AC2_star__slash_kenz: AC_slash_ATP [geometry] => cAMP [geometry]
   modifier: AC_slash_AC2_star_ [geometry] (raises the rate)
   rate = kcat * AC_slash_AC2_star_ * AC_slash_ATP / (Km + AC_slash_ATP)
   with kcat = 1.8e-16 litre second^-1, Km = 300.002 litre^-1 10^-6 mole
   Reduced Km to match expt data for basal activation of AC2 by PKC. Now k1 = 2.9e-6, k2 = 72, k3 = 18 18 Feb: Raised Km to 300 based on BRENDA data. Unlikely to make much difference, given the vast amount of ATP.
160. AC_slash_cAMP_minus_PDE_slash_PDE_1: cAMP [geometry] + AC_slash_cAMP_minus_PDE [geometry] <=> AC_slash_cAMP_minus_PDE_slash_PDE_slash_PDE_cplx [geometry]
   rate = k1 * cAMP * AC_slash_cAMP_minus_PDE - k2 * AC_slash_cAMP_minus_PDE_slash_PDE_slash_PDE_cplx
   with k1 = 2.26802e-16 litre^2 10^-6 mole^-1 second^-1, k2 = 3.6e-15 litre second^-1
   Best rates are from Conti et al Biochem 34 7979-7987 1995. Though these are for the Sertoli cell form, it looks like they carry nicely into alternatively spliced brain form. See Sette et al JBC 269:28 18271-18274 Km ~2 uM, Vmax est ~ 10 umol/min/mg for pure form. Brain protein is 93 kD but this was 67. So k3 ~10, k2 ~40, k1 ~4.2e-6
161. AC_slash_cAMP_minus_PDE_slash_PDE_2: AC_slash_cAMP_minus_PDE_slash_PDE_slash_PDE_cplx [geometry] => AC_slash_AMP [geometry] + AC_slash_cAMP_minus_PDE [geometry]
   rate = k3 * AC_slash_cAMP_minus_PDE_slash_PDE_slash_PDE_cplx
   with k3 = 9e-16 litre second^-1
162. AC_slash_cAMP_minus_PDE_star__slash_PDE_star__1: cAMP [geometry] + AC_slash_cAMP_minus_PDE_star_ [geometry] <=> AC_slash_cAMP_minus_PDE_star__slash_PDE_star__slash_PDE_star__cplx [geometry]
   rate = k1 * cAMP * AC_slash_cAMP_minus_PDE_star_ - k2 * AC_slash_cAMP_minus_PDE_star__slash_PDE_star__slash_PDE_star__cplx
   with k1 = 4.53598e-16 litre^2 10^-6 mole^-1 second^-1, k2 = 7.2e-15 litre second^-1
   This form has about twice the activity of the unphosphorylated form. See Sette et al JBC 269:28 18271-18274 1994. We\'ll ignore cGMP effects for now.
163. AC_slash_cAMP_minus_PDE_star__slash_PDE_star__2: AC_slash_cAMP_minus_PDE_star__slash_PDE_star__slash_PDE_star__cplx [geometry] => AC_slash_AMP [geometry] + AC_slash_cAMP_minus_PDE_star_ [geometry]
   rate = k3 * AC_slash_cAMP_minus_PDE_star__slash_PDE_star__slash_PDE_star__cplx
   with k3 = 1.8e-15 litre second^-1
164. AC_slash_PDE1_slash_PDE1_1: cAMP [geometry] + AC_slash_PDE1 [geometry] <=> AC_slash_PDE1_slash_PDE1_slash_PDE1_cplx [geometry]
   rate = k1 * cAMP * AC_slash_PDE1 - k2 * AC_slash_PDE1_slash_PDE1_slash_PDE1_cplx
   with k1 = 1.89001e-17 litre^2 10^-6 mole^-1 second^-1, k2 = 6.003e-16 litre second^-1
   Rate is 1/6 of the CaM stim form. We\'ll just reduce all lf k1, k2, k3 so that the Vmax goes down 1/6.
165. AC_slash_PDE1_slash_PDE1_2: AC_slash_PDE1_slash_PDE1_slash_PDE1_cplx [geometry] => AC_slash_AMP [geometry] + AC_slash_PDE1 [geometry]
   rate = k3 * AC_slash_PDE1_slash_PDE1_slash_PDE1_cplx
   with k3 = 1.5003e-16 litre second^-1